CD226 (CD226 molecule)
Homo sapiens, PhosphoSitePlus regulatory sites

Protein type: Cell adhesion; Immunoglobulin superfamily; Membrane protein, integral
UniProt: Q15762

Modified sites with a known effect (2):
- Y322 phosphorylation: DDTREDIyVNYPTFS | function: activity, induced; phosphorylation | process: cell growth, induced; cell adhesion, induced; signaling pathway regulation | note: induces IFN-gamma secretion, phosphorylation of ERK, p38, AKT and hence TCR signaling | PMID 12847109; 32265229
- S329 phosphorylation: YVNYPTFsRRPKTRV | function: activity, induced; molecular association, regulation | protein binding: ITGAL (induced) | note: S329 phosphorylation is critical for DNAM-1 adhesion.; Wild type, but not S329 mutant, DNAM-1 associated with lipid rafts in the forming immunological synapse. | PMID 10591186; 15684041; 9712030
